PIK3R6: pathway-derived functional interactions
Reactome functional interaction network. Organism: Homo sapiens.

PIK3R6 is acted on by [activation, same complex, shared input] ICOS.
PIK3R6 is acted on by [activation] ICOSLG, IL1RAP, IL1RL1, IL33, IRAK1, IRAK4, MYD88, TRAF6.
PIK3R6 is functionally linked, without direction, to [same complex, shared input] CBL, CD28, CD80, CD86, FYN, GNB1, GNG2, LCK.
PIK3R6 is functionally linked, without direction, to [same complex] PIK3CG.